astaxanthin dirhamnoside biosynthesis

Organisms with evidence: Sphingomonas lacus
Source: MetaCyc

Identifier: PWY-7623
Pathway class: C40 Carotenoid Biosynthesis
Expected taxonomic range: Bacteria

Reactions in order:
1. (3S,3'S)-astaxanthin + 2 GDP-α-D-rhamnose => astaxanthin dirhamnoside + 2 GDP + 2 H+ (EC 2.4.1.-; RXN-16244)
   enzyme: astaxanthin rhamnosyltransferase, gene not recorded
   enzyme: astaxanthin rhamnosyltransferase [Sphingomonas lacus], encoded by crtX

Genes (1): crtX
